EC 4.1.2.52: 4-hydroxy-2-oxoheptanedioate aldolase

Reaction catalysed:
- 4-hydroxy-2-oxoheptanedioate = succinate semialdehyde + pyruvate
Other names: 2,4-dihydroxyhept-2-enedioate aldolase; 4-hydroxy-2-ketoheptanedioate aldolase; HHED aldolase; HKHD aldolase
Comments:
- The enzyme is also able to catalyze the aldol cleavage of 4-hydroxy-2-oxopentanoate and 4-hydroxy-2-oxohexanoate, and can use 2-oxobutanoate as carbonyl donor, with lower efficiency.
- In the reverse direction, is able to condense a range of aldehyde acceptors with pyruvate.
- The enzyme from the bacterium Escherichia coli produces a racemic mixture of (4R)- and (4S)-hydroxy-2-oxoheptanedioate.
- Formerly EC 4.1.2.n4.
Class: Lyases (EC 4.-.-.-) > Carbon-carbon lyases (EC 4.1.-.-) > Aldehyde-lyases (EC 4.1.2.-)
Rhea reactions: 4-hydroxy-2-oxoheptanedioate = succinate semialdehyde + pyruvate (RHEA:25788)
Cofactors recorded on its proteins: a divalent metal cation (25), Co(2+) (1), Mn(2+) (1), Zn(2+) (1), Fe(2+) (1), Mg(2+) (1)
Pathways recorded on its proteins:
- Aromatic compound metabolism; 4-hydroxyphenylacetate degradation; pyruvate and succinate semialdehyde from 4-hydroxyphenylacetate (26)

Swiss-Prot proteins (26 in 26 organisms):
- Escherichia coli: hpcH (Q47098)
- Escherichia coli (strain ATCC 8739 / DSM 1576 / NBRC 3972 / NCIMB 8545 / WDCM 00012 / Crooks): hpcH (B1IS70)
- Escherichia coli (strain SE11): hpcH (B6I2N1)
- Escherichia coli O9:H4 (strain HS): hpcH (A8A876)
- Klebsiella pneumoniae subsp. pneumoniae (strain ATCC 700721 / MGH 78578): hpcH (A6THU5)
- Klebsiella variicola (strain 342) (Klebsiella pneumoniae): hpcH (B5Y2D2)
- Salmonella agona (strain SL483): hpcH (B5F1Y9)
- Salmonella arizonae (strain ATCC BAA-731 / CDC346-86 / RSK2980): hpcH (A9MH59)
- Salmonella choleraesuis (strain SC-B67): hpcH (Q57QP9)
- Salmonella dublin: hpcH (Q9RPV0)
- Salmonella dublin (strain CT_02021853): hpcH (B5FR34)
- Salmonella enteritidis PT4 (strain P125109): hpcH (B5R043)
- Salmonella gallinarum (strain 287/91 / NCTC 13346): hpcH (B5R6F7)
- Salmonella heidelberg (strain SL476): hpcH (B4TEM9)
- Salmonella newport (strain SL254): hpcH (B4T2T9)
- Salmonella paratyphi A (strain AKU_12601): hpcH (B5BBH8)
- Salmonella paratyphi A (strain ATCC 9150 / SARB42): hpcH (Q5PG96)
- Salmonella paratyphi B (strain ATCC BAA-1250 / SPB7): hpcH (A9N6T0)
- Salmonella paratyphi C (strain RKS4594): hpcH (C0Q8A0)
- Salmonella schwarzengrund (strain CVM19633): hpcH (B4TSL7)
- Salmonella typhi: hpcH (Q8Z7P9)
- Salmonella typhimurium (strain LT2 / SGSC1412 / ATCC 700720): hpcH (Q8ZQ47)
- Shigella boydii serotype 18 (strain CDC 3083-94 / BS512): hpcH (B2TZN1)
- Shigella boydii serotype 4 (strain Sb227): hpcH (Q31SY8)
- Shigella flexneri: hpcH (Q83P19)
- Shigella sonnei (strain Ss046): hpcH (Q3YU43)
